Comparative transcriptomics discloses the regulatory impact of carbon/nitrogen fermentation on the biosynthesis of Monascus kaoliang pigments
Comparative transcriptomics discloses the regulatory impact of carbon/nitrogen fermentation on the biosynthesis of Monascus kaoliang pigments. Aijun Tong, et al. Food Chem X. 2022 Mar 30;13:100250. PMC9040001, F6

Synthetic pathway of MPs (glycolysis-EMP, amino acid metabolism-AAM, fatty acid synthetic-FAS, polyketide synthase-PKS; ↑indicates up-regulated proteins and genes; ↓ indicates down-regulated proteins and genes).

Automatic matches of the figure's words to Homo sapiens gene names (unchecked): TG, FAS, GALM, FAH, CS
